YTM1 (SGD:S000005798)
Organism: Saccharomyces cerevisiae S288C
Type: Gene Ontology causal activity model

Annotated activities:
- YTM1 acts in protein-RNA complex remodeling (input preribosome, large subunit precursor) [direct assay: PMID 20542003]
- YTM1 acts in ribosomal large subunit biogenesis [mutant phenotype: PMID 11583614]
- YTM1 acts in chromosome organization [mutant phenotype: PMID 10454593]
- YTM1 has no recorded molecular function [no data found: GO_REF:0000015]
Other statements:
- YTM1 (located in nucleolus) [direct assay: PMID 11583614]
- YTM1 (located in nucleus) [high throughput direct assay: PMID 11914276]
- YTM1 (part of PeBoW complex) [direct assay: PMID 16287855]
- YTM1 (part of preribosome, large subunit precursor) [direct assay: PMID 11583614]